IL12RB2 (interleukin 12 receptor, beta 2)
Signalling relations curated in SPIKE. Organism: Homo sapiens.

- Member of: Cytokine receptors (family)